# CRKL
Organism: Homo sapiens
Protein name: Crk-like protein

Receptors in cell-cell communication lists:
EPOR (Erythropoietin receptor): listed by Cellinker (via LIANA)